Caption: Regulation of autophagy and possible targets of the autophagy enhancer drugs. Drugs that modulate autophagy can be divided into two categories depending on whether or not they act through mTOR, a master negative regulator of autophagy that functions through the formation of mTORC1 complex. This complex is suppressed by specific inhibitors such as rapamycin and its analogs, which therefore enhance autophagy []. A recent study showed that ezetimibe perturbed the cholesterol homeostasis and decreased mTOR recruitment to late endosome/lysosome; thus ezetimibe is thought to induce autophagy by suppressing mTORC1 []. The mTOR signaling pathway can also be regulated by specific inhibitors target to the upstream of mTOR, for example, PI3K inhibitor []. In addition, nuclear translocation of TFEB promoted autophagic degradation of ATZ in PiZ mouse model []. There is evidence showing that TFEB interacts with mTORC1 on the lysosomal membrane; because it promotes phosphorylation of TFEB, mTORC1 is now considered an antagonist of TFEB activity []. Tat-beclin 1 peptide is identified as a potent inducer of autophagy and enhances the degradation of mutant huntingtin and several invasive bacterial and viral pathogens []. Several autophagy enhancer drugs identified from the recent drug screenings, including the phenothiazines, are thought to act on autophagy by mTOR-independent mechanism(s) [, , ]. One of the phenothiazines that have been investigated, fluspirilene, is thought to induce autophagy by reducing intracellular Ca2+ and preventing calpain-1-mediated cleavage of autophagy gene ATG5 []. The mood-stabilizing effects of lithium are thought to involve inhibition of IMPase and prevention of inositol recycling, while CBZ and valproic acid appear to act on Ins [, ]. The inhibition of IMPase or Ins leads to reduced intracellular inositol and IP3 levels, which therefore induce autophagy. However, the precise mechanism by which autophagy is regulated by the calcium-related signaling pathway or the phosphatidylinositol signaling pathway has not been elucidated. In addition, further work on whether these targets are truly independent of mTOR is needed.
Paper: Capitalizing on the Autophagic Response for Treatment of Liver Disease Caused by Alpha-1-Antitrypsin Deficiency and Other Genetic Diseases. Andrew S. Chu, et al. Biomed Res Int. 2014;2014:459823. PMC4065733, Figure 2
Pathway figure: Regulation of autophagy and possible targets of the autophagy enhancer drugs
